# Safranal
KEGG compound C17062

Properties
  Formula: C10H14O
  Exact mass: 150.1045
  Mol weight: 150.22

Reactions
  Picrocrocin <=> Safranal (R12137)

Pathways
  Biosynthesis of various plant secondary metabolites (map00999)

Classification
  Phytochemical compounds > Terpenoids > Carotenoids and apocarotenoids > Apocarotenoids

Cross-references
  CAS: 116-26-7
  PubChem: 96023540
  ChEBI: 53169
  KNApSAcK: C00035737
  NIKKAJI: J5.278G
